A glycan

Properties
Mass: 2101.9 (Asn)
Composition: (Gal)1 (GlcNAc)5 (LFuc)1 (Man)3 (Neu5Ac)1 (Asn)1

The glycan described above: (Gal)1 (GlcNAc)5 (LFuc)1 (Man)3 (Neu5Ac)1 (Asn)1
KEGG glycan G11977

Cross-references
CCSD
GlyTouCan: G67942CH
JCGGDB: JCGG-STR020898
